Increased pro-inflammatory cytokine expression
Key event 2132, AOP-Wiki

Level of organisation: Cellular
Upstream events: Increased fat mass
Downstream events: Increase in inflammation

Part of:
- ERa inactivation alters AT expansion and functions and leads to insulin resistance and metabolically unhealthy obesity (AOP 493, as key event)